# MMP3
Organism: Homo sapiens
Identifier: P08254
Protein name: Stromelysin-1

Regulation collected from pathway and interaction resources:
PLG (Plasminogen) activates MMP3 [HPRD, Wang; PMID 9548733]
Signalling regulators without a cited paper, each activates MMP3: IL1B, OLR1, RASGRF1, SNCA [Wang]; NFKB1+RELA [KEGG-MEDICUS]
Signalling regulators without a cited paper, each inhibits MMP3: IL4 [Wang]
ETS1 (Protein C-ets-1) induces transcription of MMP3 [DoRothEA-A, ExTRI, GEREDB, HTRI, HTRIdb, NTNU.Curated, RegNetwork, TRED, TRRUST, DoRothEA confidence A; PMID 10358095, 10949659, 11556732, 12034715, 16127276, 16652151, 18639639, 23934190, 24111521, 8683934]
FOSB+JUN complex induces transcription of MMP3 [ExTRI, GEREDB, NTNU.Curated, TRRUST; PMID 1429874, 14755151, 15688379, 15777790, 18072934, 20609072, 23608488, 23707809, 8921230, 9334186]
FOSB+JUNB complex induces transcription of MMP3 [ExTRI, GEREDB, NTNU.Curated, TRRUST; PMID 1429874, 14755151, 15688379, 15777790, 18072934, 20609072, 23608488, 23707809, 8921230, 9334186]
FOSB+JUND complex induces transcription of MMP3 [ExTRI, GEREDB, NTNU.Curated, TRRUST; PMID 1429874, 14755151, 15688379, 15777790, 18072934, 20609072, 23608488, 23707809, 8921230, 9334186]
FOSL1+JUN complex induces transcription of MMP3 [ExTRI, GEREDB, NTNU.Curated, TRRUST; PMID 1429874, 14755151, 15688379, 15777790, 18072934, 20609072, 23608488, 23707809, 8921230, 9334186]
FOSL1+JUNB complex induces transcription of MMP3 [ExTRI, GEREDB, NTNU.Curated, TRRUST; PMID 1429874, 14755151, 15688379, 15777790, 18072934, 20609072, 23608488, 23707809, 8921230, 9334186]
FOSL1+JUND complex induces transcription of MMP3 [ExTRI, GEREDB, NTNU.Curated, TRRUST; PMID 1429874, 14755151, 15688379, 15777790, 18072934, 20609072, 23608488, 23707809, 8921230, 9334186]
FOSL2+JUN complex induces transcription of MMP3 [ExTRI, GEREDB, NTNU.Curated, TRRUST; PMID 1429874, 14755151, 15688379, 15777790, 18072934, 20609072, 23608488, 23707809, 8921230, 9334186]
FOSL2+JUNB complex induces transcription of MMP3 [ExTRI, GEREDB, NTNU.Curated, TRRUST; PMID 1429874, 14755151, 15688379, 15777790, 18072934, 20609072, 23608488, 23707809, 8921230, 9334186]
FOSL2+JUND complex induces transcription of MMP3 [ExTRI, GEREDB, NTNU.Curated, TRRUST; PMID 1429874, 14755151, 15688379, 15777790, 18072934, 20609072, 23608488, 23707809, 8921230, 9334186]
FOS+JUN complex induces transcription of MMP3 [ExTRI, GEREDB, NTNU.Curated, TRRUST; PMID 1429874, 14755151, 15688379, 15777790, 18072934, 20609072, 23608488, 23707809, 8921230, 9334186]
FOS+JUNB complex induces transcription of MMP3 [ExTRI, GEREDB, NTNU.Curated, TRRUST; PMID 1429874, 14755151, 15688379, 15777790, 18072934, 20609072, 23608488, 23707809, 8921230, 9334186]
FOS+JUND complex induces transcription of MMP3 [ExTRI, GEREDB, NTNU.Curated, TRRUST; PMID 1429874, 14755151, 15688379, 15777790, 18072934, 20609072, 23608488, 23707809, 8921230, 9334186]
JUN complex induces transcription of MMP3 [ExTRI, GEREDB, NTNU.Curated, TRRUST; PMID 1429874, 14755151, 15688379, 15777790, 18072934, 20609072, 23608488, 23707809, 8921230, 9334186]
JUNB complex induces transcription of MMP3 [ExTRI, GEREDB, NTNU.Curated, TRRUST; PMID 1429874, 14755151, 15688379, 15777790, 18072934, 20609072, 23608488, 23707809, 8921230, 9334186]
JUNB+JUND complex induces transcription of MMP3 [ExTRI, GEREDB, NTNU.Curated, TRRUST; PMID 1429874, 14755151, 15688379, 15777790, 18072934, 20609072, 23608488, 23707809, 8921230, 9334186]
JUND complex induces transcription of MMP3 [ExTRI, GEREDB, NTNU.Curated, TRRUST; PMID 1429874, 14755151, 15688379, 15777790, 18072934, 20609072, 23608488, 23707809, 8921230, 9334186]
JUN+JUNB complex induces transcription of MMP3 [ExTRI, GEREDB, NTNU.Curated, TRRUST; PMID 1429874, 14755151, 15688379, 15777790, 18072934, 20609072, 23608488, 23707809, 8921230, 9334186]
JUN+JUND complex induces transcription of MMP3 [ExTRI, GEREDB, NTNU.Curated, TRRUST; PMID 1429874, 14755151, 15688379, 15777790, 18072934, 20609072, 23608488, 23707809, 8921230, 9334186]
JUN (Transcription factor Jun) induces transcription of MMP3 [ExTRI, GEREDB, RegNetwork, TRED, TRRUST, DoRothEA confidence A; PMID 1429874, 14755151, 15777790, 23608488, 8957070, 9334186]
FOS (Protein c-Fos) induces transcription of MMP3 [ExTRI, GEREDB, KEGG, RegNetwork, TRED, TRRUST, DoRothEA confidence A; PMID 20609072, 23608488, 8921230, 8957070, 9334186]
NFKB1 complex induces transcription of MMP3 [DoRothEA-A, ExTRI, HTRI, TFactS, TRRUST; PMID 11376631, 15003528, 19275880, 20360864, 22253074]
NFKB1+NFKB2 complex induces transcription of MMP3 [DoRothEA-A, ExTRI, HTRI, TFactS, TRRUST; PMID 11376631, 15003528, 19275880, 20360864, 22253074]
NFKB1+REL complex induces transcription of MMP3 [DoRothEA-A, ExTRI, HTRI, TFactS, TRRUST; PMID 11376631, 15003528, 19275880, 20360864, 22253074]
NFKB1+RELA complex induces transcription of MMP3 [DoRothEA-A, ExTRI, HTRI, TFactS, TRRUST; PMID 11376631, 15003528, 19275880, 20360864, 22253074]
NFKB1+RELB complex induces transcription of MMP3 [DoRothEA-A, ExTRI, HTRI, TFactS, TRRUST; PMID 11376631, 15003528, 19275880, 20360864, 22253074]
NFKB2 complex induces transcription of MMP3 [DoRothEA-A, ExTRI, HTRI, TFactS, TRRUST; PMID 11376631, 15003528, 19275880, 20360864, 22253074]
NFKB2+REL complex induces transcription of MMP3 [DoRothEA-A, ExTRI, HTRI, TFactS, TRRUST; PMID 11376631, 15003528, 19275880, 20360864, 22253074]
NFKB2+RELA complex induces transcription of MMP3 [DoRothEA-A, ExTRI, HTRI, TFactS, TRRUST; PMID 11376631, 15003528, 19275880, 20360864, 22253074]
NFKB2+RELB complex induces transcription of MMP3 [DoRothEA-A, ExTRI, HTRI, TFactS, TRRUST; PMID 11376631, 15003528, 19275880, 20360864, 22253074]
REL complex induces transcription of MMP3 [DoRothEA-A, ExTRI, HTRI, TFactS, TRRUST; PMID 11376631, 15003528, 19275880, 20360864, 22253074]
RELA complex induces transcription of MMP3 [DoRothEA-A, ExTRI, HTRI, TFactS, TRRUST; PMID 11376631, 15003528, 19275880, 20360864, 22253074]
RELA+RELB complex induces transcription of MMP3 [DoRothEA-A, ExTRI, HTRI, TFactS, TRRUST; PMID 11376631, 15003528, 19275880, 20360864, 22253074]
RELB complex induces transcription of MMP3 [DoRothEA-A, ExTRI, HTRI, TFactS, TRRUST; PMID 11376631, 15003528, 19275880, 20360864, 22253074]
REL+RELA complex induces transcription of MMP3 [DoRothEA-A, ExTRI, HTRI, TFactS, TRRUST; PMID 11376631, 15003528, 19275880, 20360864, 22253074]
REL+RELB complex induces transcription of MMP3 [DoRothEA-A, ExTRI, HTRI, TFactS, TRRUST; PMID 11376631, 15003528, 19275880, 20360864, 22253074]
ETS2 (Protein C-ets-2) induces transcription of MMP3 [ExTRI, GEREDB, RegNetwork, TRED, TRRUST, DoRothEA confidence A; PMID 10358095, 8957070, 9334186]
RELA (Transcription factor p65) induces transcription of MMP3 [ExTRI, RegNetwork, TFactS, TRED, TRRUST, DoRothEA confidence A; PMID 11376631, 20360864, 22253074]
CEBPB (CCAAT/enhancer-binding protein beta) induces transcription of MMP3 [ExTRI, GEREDB, KEGG; PMID 19723873, 21917825]
ERG (Transcriptional regulator ERG) represses transcription of MMP3 [DoRothEA-A, ExTRI, HTRI, HTRIdb, IntAct, NTNU.Curated, RegNetwork, TRED, DoRothEA confidence A; PMID 8957070, 9334186]
ETV6 (Transcription factor ETV6) represses transcription of MMP3 [ExTRI, NTNU.Curated; PMID 10913166, 11439334]
NFKB1 (Nuclear factor NF-kappa-B p105 subunit) induces transcription of MMP3 [DoRothEA-A, HTRI, HTRIdb, KEGG, RegNetwork, TRED, TRRUST, DoRothEA confidence A; PMID 11376631, 19275880]
STAT3 (Signal transducer and activator of transcription 3) induces transcription of MMP3 [ExTRI, IntAct, NTNU.Curated, TRRUST, DoRothEA confidence A; PMID 17460772, 23967200]
TCF20 (Transcription factor 20) induces transcription of MMP3 [ExTRI, SIGNOR; PMID 10995766, 7760812]
ZNF148 (Zinc finger protein 148) induces transcription of MMP3 [DoRothEA-A, ExTRI, HTRI, HTRIdb, TRRUST, DoRothEA confidence A; PMID 15003528, 19275880]
ETV1 (ETS translocation variant 1) induces transcription of MMP3 [ExTRI, NTNU.Curated; PMID 12054346]
JUNB (Transcription factor JunB) induces transcription of MMP3 [ExTRI, NTNU.Curated; PMID 23608488]
NFKBIA (NF-kappa-B inhibitor alpha) regulates transcription of MMP3 [TRRUST; PMID 11376631]
SOX2 (Transcription factor SOX-2) induces transcription of MMP3 [TRRUST, DoRothEA confidence D; PMID 22184093]
ZMYND8 (MYND-type zinc finger-containing chromatin reader ZMYND8) represses transcription of MMP3 [SIGNOR; PMID 27477906]
hsa-miR-18a* targets the mRNA of MMP3 [miRTarBase; PMID 33392094]
hsa-miR-204-5p targets the mRNA of MMP3 [miRecords; PMID 20369013]
hsa-miR-31 targets the mRNA of MMP3 [miRTarBase; PMID 31934214]
Binding partners, no direction known: MMP3 [HINT, HPRD; PMID 10422833, 10543949, 10579818, 10639284, 10669564, 10877850, 11150165, 11297453, 11316871, 11327577, 16603129, 23660647, 9288970, 9733482, 9873489, 9888835]; TIMP1 [HINT, HPRD, Lit-BM-17, SPIKE; PMID 12475252, 12834347, 31040180, 35101440, 8535233, 9288970]; TIMP3 [HINT, HPRD; PMID 11827795, 19643179]

Intercellular roles and location: ecm, ecm regulator, extracellular, intracellular, receptor, secreted, secreted enzyme, secreted peptidase, transmembrane